L-methionine biosynthesis via salvage pathway in Bacillus velezensis (strain DSM 23117 / BGSC 10A6 / LMG 26770 / FZB42) (Bacillus amyloliquefaciens subsp. plantarum)

Class: Amino-acid biosynthesis

Sub-pathway: S-methyl-5-thio-alpha-D-ribose 1-phosphate from S-methyl-5'-thioadenosine (hydrolase route)
Step 1 of 2: 5'-methylthioadenosine/S-adenosylhomocysteine nucleosidase, gene mtnN (RBAM_024370), UniProt A7Z721, EC 3.2.2.9
  S-adenosyl-L-homocysteine + H2O = S-(5-deoxy-D-ribos-5-yl)-L-homocysteine + adenine [RHEA:17805]
  S-methyl-5'-thioadenosine + H2O = 5-(methylsulfanyl)-D-ribose + adenine [RHEA:13617]
  5'-deoxyadenosine + H2O => 5-deoxy-D-ribose + adenine [RHEA:29859]
  Evidence for the pathway: by sequence model
Step 2 of 2: Methylthioribose kinase, gene mtnK (RBAM_013340), UniProt A7Z3X1, EC 2.7.1.100
  5-(methylsulfanyl)-D-ribose + ATP = 5-(methylsulfanyl)-alpha-D-ribose 1-phosphate + ADP + H(+) [RHEA:22312]
  Function: Catalyzes the phosphorylation of methylthioribose into methylthioribose-1-phosphate.
  Evidence for the pathway: by sequence model

Sub-pathway: L-methionine from S-methyl-5-thio-alpha-D-ribose 1-phosphate
Step 1 of 6: Methylthioribose-1-phosphate isomerase, gene mtnA (RBAM_013330), UniProt A7Z3X0, EC 5.3.1.23
  5-(methylsulfanyl)-alpha-D-ribose 1-phosphate = 5-(methylsulfanyl)-D-ribulose 1-phosphate [RHEA:19989]
  Function: Catalyzes the interconversion of methylthioribose-1-phosphate (MTR-1-P) into methylthioribulose-1-phosphate (MTRu-1-P).
  Evidence for the pathway: by sequence model
Step 2 of 6: Methylthioribulose-1-phosphate dehydratase, gene mtnB (RBAM_013390), UniProt A7Z3X6, EC 4.2.1.109
  5-(methylsulfanyl)-D-ribulose 1-phosphate = 5-methylsulfanyl-2,3-dioxopentyl phosphate + H2O [RHEA:15549]
  Cofactors: Zn(2+)
  Evidence for the pathway: by sequence model
Step 3 of 6: 2,3-diketo-5-methylthiopentyl-1-phosphate enolase, gene mtnW (RBAM_013370), UniProt A7Z3X4, EC 5.3.2.5
  5-methylsulfanyl-2,3-dioxopentyl phosphate = 2-hydroxy-5-methylsulfanyl-3-oxopent-1-enyl phosphate [RHEA:18769]
  Cofactors: Mg(2+)
  Function: Catalyzes the enolization of 2,3-diketo-5-methylthiopentyl-1-phosphate (DK-MTP-1-P) into 2-hydroxy-3-keto-5-methylthiopentenyl-1-phosphate (HK-MTPenyl-1-P).
  Evidence for the pathway: by sequence model
Step 4 of 6: 2-hydroxy-3-keto-5-methylthiopentenyl-1-phosphate phosphatase, gene mtnX (RBAM_013380), UniProt A7Z3X5, EC 3.1.3.87
  2-hydroxy-5-methylsulfanyl-3-oxopent-1-enyl phosphate + H2O = 1,2-dihydroxy-5-(methylsulfanyl)pent-1-en-3-one + phosphate [RHEA:14481]
  Function: Dephosphorylates 2-hydroxy-3-keto-5-methylthiopentenyl-1-phosphate (HK-MTPenyl-1-P) yielding 1,2-dihydroxy-3-keto-5-methylthiopentene (DHK-MTPene).
  Evidence for the pathway: by sequence model
Step 5 of 6: Acireductone dioxygenase, gene mtnD (RBAM_013400), UniProt A7Z3X7, EC 1.13.11.54, 1.13.11.53
  1,2-dihydroxy-5-(methylsulfanyl)pent-1-en-3-one + O2 = 3-(methylsulfanyl)propanoate + CO + formate + 2 H(+) [RHEA:14161]
  1,2-dihydroxy-5-(methylsulfanyl)pent-1-en-3-one + O2 = 4-methylsulfanyl-2-oxobutanoate + formate + 2 H(+) [RHEA:24504]
  Cofactors: Fe(2+), Ni(2+)
  Evidence for the pathway: by sequence model
